Regulon: FatR regulon
Organism: Bacillus subtilis subsp. subtilis str. 168
Source: RegPrecise 3
Regulator type: Transcription factor
Regulation mode: repressor
Size: 2 genes in 1 operons
Method: comparative genomics reconstruction; positions are relative to the first gene's start codon
Biological process: Toxic fatty acid stress response
Effector: Oleate; Gamma-linolenic acid; Linoleate; Phytanate
Regulator family: TetR
Regulator locus tag: BSU27170
Regulog: FatR - Bacillales

Regulated operons:
- fatR-cypB. Site: GGAATGAATATTCATTCC at -46 (score 7). Genes: fatR (BSU27170): Transcriptional regulator for cytochrome P450 102A3, TetR family; cypB (BSU27160): Cytochrome P450 CYP102A3.
